Target: TRAV9-2
Organism: Homo sapiens
Identifier: A0A087WT02
Protein name: T cell receptor alpha variable 9-2

Regulation collected from pathway and interaction resources:
- FOXP3 (Forkhead box protein P3) regulates transcription of TRAV9-2 [HTRIdb; PMID 20554955]

Intercellular roles and location: plasma membrane, receptor